Rpo1 = A = RPB1 = beta'
Rpo2 = B = RPB2 = beta
Rpo3 = D = RPB3 = alpha
Rpo4 = F = RPB4
Rpo5 = H = RPB5
Rpo6 = K = RPB6
Rpo7 = E' = RPB7
Rpo8 = G = RPB8 (unique to some crenarchaea)
Rpo10 = N = RPB10
Rpo11 = L = RPB11
Rpo12 = P = RPB12
Rpo13 (unique to some crenarchaea)

TFS = TFIIS (not a subunit, though similar to RPB9)

Variants:

1 - A', A'', B
2 - A', A'', B', B''
3 - A, B

Added values for possibly missing subunits:

+0.10 - missing L
+0.01 - missing M

Subunit E'
Should probably be called subunit E, but the first sequence fused it with the following
protein (see below).

Subunit E''
There is no experimental data indicating that this is acually an RNA polymerase subunit
(in fact, the data are to the contrary). It is here and has this name for historical reasons;
a sequencing error led to the conclusion that it was fused with subunit E' in Sulfolobus
acidocauldarius (where the fusion was called subunit E).

These are the curators' notes on the SEED subsystem RNA polymerase archaeal.